SGPL1
Organism: Homo sapiens
Identifier: O95470
Protein name: Sphingosine-1-phosphate lyase 1

Regulation collected from pathway and interaction resources:
AR (Androgen receptor) regulates transcription of SGPL1 [HTRIdb; PMID 20610535]
E2F4 (Transcription factor E2F4) regulates transcription of SGPL1 [HTRIdb; PMID 17531812]
GATA4 (Transcription factor GATA-4) induces transcription of SGPL1 [TRRUST, DoRothEA confidence D; PMID 21184844]
SP1 (Transcription factor Sp1) induces transcription of SGPL1 [ARACNe-GTEx, TRRUST, DoRothEA confidence D; PMID 21184844]
hsa-miR-125b targets the mRNA of SGPL1 [miRTarBase, miRecords; PMID 19635812, 18056640]
hsa-miR-124-3p targets the mRNA of SGPL1 [miRTarBase; PMID 25559917]
hsa-miR-125b-1-3p targets the mRNA of SGPL1 [miRTarBase; PMID 27935985]
Binding partners, no direction known: TRARG1 [HINT, HuRI; PMID 33961781]

Intercellular roles and location: intracellular, receptor, transmembrane, transmembrane predicted